EC 7.3.2.6: ABC-type tungstate transporter (BRENDA)
MetaCyc pathways: bis(tungstenpterin) cofactor biosynthesis

Protein in Oleidesulfovibrio alaskensis: Dde_0234 (Q316W1) (component TupA; gene Dde_0234 or tupA encoding component TupA, organized in the gene cluster tupABC) [Otrelo-Cardoso 2014]; Dde_0234 (Q316W1) [Otrelo-Cardoso 2017]
Natural substrates and products in Oleidesulfovibrio alaskensis: ATP + H2O + tungstate[side 1] -> ADP + phosphate + tungstate[side 2] [Otrelo-Cardoso 2014]; ATP + H2O + molybdate-[molybdate-binding protein][side 1] -> ADP + phosphate + molybdate[side 2] + [molybdate-binding protein][side 1] [Otrelo-Cardoso 2017]; ATP + H2O + tungstate-[tungstate-binding protein][side 1] -> ADP + phosphate + tungstate[side 2] + [tungstate-binding protein][side 1] [Otrelo-Cardoso 2017]
Substrates and products in Oleidesulfovibrio alaskensis: component TupA binds both tungstate and molybdate ions and has no significant interaction with sulfate, phosphate or perchlorate, quantitative analysis of metal binding by isothermal titration calorimetry, overview [Otrelo-Cardoso 2014]; no activity with SO42-, PO43- and ClO4- [Otrelo-Cardoso 2017]
KM in Oleidesulfovibrio alaskensis: component TupA has higher affinity to tungstate than molybdate, oxoanion binding kinetic of TupA, overview [Otrelo-Cardoso 2014]
Function in Oleidesulfovibrio alaskensis: physiological function (the TupABC system is involved in the cellular uptake of tungsten and belongs to the ABC (ATP binding cassette)-type transporter systems. The TupA component is a periplasmic protein that binds tungstate anions, which are then transported through the membrane by the TupB component using ATP hydrolysis as the energy source, the reaction is catalyzed by the TupC component. The genes encoding the three components are organized in an operon wtpABC or gene cluster (tupABC) regulated by a transcription factor. Under oxoanion starvation, the component A binds tungstate and interacts with the component B to actively transport tungstate from the periplasm to the cytoplasm. The TupABC transport system and, more specifically, the component A may constitute the first selection gate from which cells differentiate between Mo and W. TupA is a tungstate-binding protein that is able to bind tungstate and molybdate ions. Regulation of the transport enzyme complex, overview) [Otrelo-Cardoso 2014]
Expression in Oleidesulfovibrio alaskensis: down-regulated (the protein involved in tungstate transport (TupA) is downregulated under high molybdate concentration stress conditions) [Otrelo-Cardoso 2014]
Localisation in Oleidesulfovibrio alaskensis: membrane [Otrelo-Cardoso 2014]
Variants in Oleidesulfovibrio alaskensis: R118E (the mutation prevents the binding of the enzyme to both molybdate and tungstate) [Otrelo-Cardoso 2017]; R118K (the mutant loses the ability to coordinate molybdate and keeps an extremely high affinity and selectivity for tungstate) [Otrelo-Cardoso 2017]; R118Q (the mutant loses the ability to coordinate molybdate and binds tungstate with much less affinity than the wild type enzyme) [Otrelo-Cardoso 2017]
Subunits in Oleidesulfovibrio alaskensis: x * 29000, recombinant enzyme, SDS-PAGE [Otrelo-Cardoso 2014]
Molecular weight in Oleidesulfovibrio alaskensis: 29000 Da (x * 29000, recombinant enzyme, SDS-PAGE) [Otrelo-Cardoso 2014]
pH optimum in Oleidesulfovibrio alaskensis: 7.5 (assay at) [Otrelo-Cardoso 2014]
Temperature optimum in Oleidesulfovibrio alaskensis: 30 °C (assay at) [Otrelo-Cardoso 2014]
pI in Oleidesulfovibrio alaskensis: 5.69 (isoelectric focusing) [Otrelo-Cardoso 2014]
Crystal structure in Oleidesulfovibrio alaskensis: purified recombinant component TupA, hanging drop vapor diffusion method, mixing of 0.002 ml of 7.5 mg/ml protein in 5 mM Tris-HCl, pH 7.5, with 0.001 ml of reservoir solution containing 0.2 M magnesium chloride, 0.1 M HEPES, pH 7.5, and 30% w/v PEG 3350, 20°C, 4 days, X-ray diffraction structure determination and analysis at 1.4 A resolution, molecular replacement [Otrelo-Cardoso 2014]; hanging drop vapor diffusion method, using 0.2 M magnesium chloride, 0.1 M HEPES (pH 7.5), and 30% (w/v) polyethylene glycol 3350 [Otrelo-Cardoso 2017]
Cloning in Oleidesulfovibrio alaskensis: gene tupA, DNA and amino acid sequence determination and analysis, sequence comparisons, recombinant expression of the soluble TupA component in Escherichia coli strain BL21(DE3) [Otrelo-Cardoso 2014]; expressed in Escherichia coli Tuner (DE3) cells [Otrelo-Cardoso 2017]
Purification in Oleidesulfovibrio alaskensis: recombinant soluble component TupA from Escherichia coli strain BL21 (DE3) by anion exchange chromatography, gel filtration, and ultrafiltration [Otrelo-Cardoso 2014]; His GraviTrap column chromatography [Otrelo-Cardoso 2017]
Names used in Oleidesulfovibrio alaskensis: TupABC [Otrelo-Cardoso 2014]; tungstate transporter [Otrelo-Cardoso 2017]; TupA [Otrelo-Cardoso 2017]

Protein in Campylobacter jejuni: tupA (Q0P885) (gene Cj1540; gene cj1540 or tupA) [Smart 2009]; gene tupA [Taveirne 2009]
Natural substrates and products in Campylobacter jejuni: ATP + H2O + tungstate/out -> ADP + phosphate + tungstate/in (the enzyme is part of the the Cj1538-1540 system) [Smart 2009]; ATP + H2O + tungstate/out -> ADP + phosphate + tungstate/in [Taveirne 2009]
Substrates and products in Campylobacter jejuni: ATP + H2O + tungstate/out -> ADP + phosphate + tungstate/in (tungstate binds 50000fold more tightly than molybdate to Cj1540) [Smart 2009]; mod , EC 3.6.3.29, is primarily a molybdenum transporter that can also transport tungsten, while tup is a tungsten-specific transporter [Taveirne 2009]
KM in Campylobacter jejuni: ligand binding analysis by mass spectrometry and isothermal titration calorimetry, thermodynamics and ion dissociation kinetics, overview. Tungstate binds 50 000fold more tightly than molybdate to Cj1540 [Smart 2009]
Function in Campylobacter jejuni: metabolism (Campylobacter jejuni possesses a specific, ultra high affinity tungstate transporter that supplies tungsten for incorporation into formate dehydrogenase, in additon to a molybdate/tungstate transporter ModA, EC 3.6.3.29, and also two MoeA paralogues which may explain the formation of both molybdopterin and tungstopterin in this bacterium) [Smart 2009]; cj1540 (tupA) mutant shows a low cellular tungsten content, and a decrase in formate dehydrogenase activity by about 50% in the tupA strain. Supplementation of the growth medium with tungstate significantly increases formate dehydrogenase activity in the wild-type, while inhibiting known molybdoenzymes [Smart 2009]; physiological function (Campylobacter jejuni possesses a specific, ultra high affinity tungstate transporter that supplies tungsten for incorporation into formate dehydrogenase, in additon to a molybdate/tungstate transporter ModA, EC 3.6.3.29) [Smart 2009]; metabolism (ModE-like protein regulates both transporters, repressing mod, EC 3.6.3.29, in the presence of both molybdenum and tungsten and tup only in the presence of tungsten. Like other ModE proteins, the Campylobacter jejuni ModE binds DNA through a helix-turn-helix DNA binding domain, but unlike other members of the ModE family it does not have a metal binding domain) [Taveirne 2009]; physiological function (the enzyme provides tungsten for incorporation into the format dehydrogenase, formate dehydrogenase is active in the presence of either tungsten or molybdenum) [Taveirne 2009]
Expression in Campylobacter jejuni: genetic regulation of tupA and modA, overview [Taveirne 2009]
Localisation in Campylobacter jejuni: periplasm [Smart 2009]
Post-translational modification in Campylobacter jejuni: Cj1540 contains a simpler N-terminal signal sequence with a single signal peptidase I cleavage site [Smart 2009]
Variants in Campylobacter jejuni: construction of tupB and modA/tupB defective mutants. Supplementation with Na2MoO4 decreases formate dehydrogenase activity in tmutant upB:KAN to 37% of wild-type level, suggesting a preference of tungsten over molybdenum by Tup. When both transport systems are disrupted, formate dehydrogenase activity falls to 5% of the wild-type level, but activity is restored to near wild-type levels only with addition of 1 mM Na2WO4, supplementation with 1 mM Na2MoO4 only restores 20% of formate dehydrogenase activity [Taveirne 2009]
Subunits in Campylobacter jejuni: Cj1540 contains four tryptophans and seven tyrosines in the mature protein [Smart 2009]
Cloning in Campylobacter jejuni: gene cj1540 or tupA, overexpression in Campylobacter jejuni strain NCTC 11168, overexpression with TupA native N-terminal signal sequence results in only the mature periplasmic form accumulates, which is highly soluble and stable [Smart 2009]; tupA and tupB are two genes in the tungsten transport locus which are divergently transcribed, genetic regulation of tupA/tupB and modA, overview [Taveirne 2009]
Names used in Campylobacter jejuni: Cj1540 [Smart 2009]; tungstate transporter [Smart 2009, Taveirne 2009]; TupA [Smart 2009, Taveirne 2009]; TupABC-like ultra-high affinity tungstate transporter [Smart 2009]; tungsten-specific transporter [Taveirne 2009]

Protein in Pyrococcus furiosus: wtpA (Q8U4K5) (tungstate transport protein A, part of the ABC transporter system) [Bevers 2006]; studied in [Bevers 2011]
Natural substrates and products in Pyrococcus furiosus: ATP + H2O + tungstate/out -> ADP + phosphate + tungstate/in (the very high affinity WtpABC transporter explains the ability of Pyrococcus furiosus cells to scavenge traces of tungstate from growth medium) [Bevers 2006]
Substrates and products in Pyrococcus furiosus: ATP + H2O + tungstate/out -> ADP + phosphate + tungstate/in (although reversible binding of molybdate or tungstate by the soluble component WtpA of the archaeal WtpABC transporter enforces a quasi-octahedral coordination onto the molybdenum or tungsten, this does not induce any redox chemistry of the +VI state) [Bevers 2006]; ATP + H2O + tungstate/out -> ADP + phosphate + tungstate/in (when the protein is incubated with a mixture of tungstate and molybdate, the amount of bound tungstate is significantly higher, even in the presence of an excess of molybdate during the incubation. WtpA is able to bind tungstate and molybdate, with a preference for tungstate, without changing the oligomeric state of the protein) [Bevers 2006]; the octahedral W(VI)/Mo(VI)-binding motif present in WtpA proteins is essential for its displayed binding preference for tungstate over molybdate [Bevers 2011]
KM in Pyrococcus furiosus: the extremely high affinity of the enzyme for tungstate results in a very steep binding curve [Bevers 2006]
Variants in Pyrococcus furiosus: D160A (mutant is able to bind both molybdate and tungstate but with lower affinities than wild-type WtpA. Mutant is no longer able to selectively bind tungstate) [Bevers 2011]; D160N (mutant is able to bind both molybdate and tungstate but with lower affinities than wild-type WtpA. Mutant is no longer able to selectively bind tungstate) [Bevers 2011]; E218A (mutant is able to bind both molybdate and tungstate but with lower affinities than wild-type WtpA. Mutant retains specificity for tungstate and displays presence of two binding sites with different affinities) [Bevers 2011]; E218Q (mutant is able to bind both molybdate and tungstate but with lower affinities than wild-type WtpA. Mutant retains specificity for tungstate) [Bevers 2011]
Subunits in Pyrococcus furiosus: monomer [Bevers 2006]
Molecular weight in Pyrococcus furiosus: 40000 Da (native PAGE) [Bevers 2006]
Thermal stability in Pyrococcus furiosus: 80 °C (6 h, no precipiotation is observed) [Bevers 2006]
Cloning in Pyrococcus furiosus: expression in Escherichia coli BL21(DE3) [Bevers 2006]; expression in TOP10 cell [Bevers 2011]
Names used in Pyrococcus furiosus: PF0080 [Bevers 2006]; tungstate-specific ABC transporter [Bevers 2006]; WptA (tungstate transport protein A, part of the ABC transporter system) [Bevers 2006]; WtpABC [Bevers 2006]; WtpA [Bevers 2011]

Protein in Peptoclostridium acidaminophilum: tupA (Q93KD6) (tupA; genes tupABC coding for an ABC transporter specific for tungstate) [Makdessi 2001]
Natural substrates and products in Peptoclostridium acidaminophilum: ATP + H2O + tungstate/out -> ADP + phosphate + tungstate/in [Makdessi 2001]; tungstate uptake by Eubacterium acidaminophilum is not affected by equimolar amounts of molybdate [Makdessi 2001]
Substrates and products in Peptoclostridium acidaminophilum: ATP + H2O + tungstate/out -> ADP + phosphate + tungstate/in (only tungstate induces a shift of TupA mobility, suggesting that only this anion is specifically bound by TupA. The TupABC transporter is specific for tungstate) [Makdessi 2001]
Inhibitors (-) in Peptoclostridium acidaminophilum: no impairment of tungstate uptake is observed if the ATPase inhibitor arsenate or the uncoupler 2,4-dinitrophenol are present during the uptake experiments by resting cells [Makdessi 2001]
Function in Peptoclostridium acidaminophilum: metabolism (tupABC gene encoded enzymes participate in the biosynthesis of the pterin cofactor that is present in molybdenum- and tungsten-containing enzymes except nitrogenase) [Makdessi 2001]
pH optimum in Peptoclostridium acidaminophilum: 7.5 (assay at) [Makdessi 2001]
Temperature optimum in Peptoclostridium acidaminophilum: 30 °C (assay at) [Makdessi 2001]
Cloning in Peptoclostridium acidaminophilum: genes tupABC, DNA and amino acid sequence determination and analysis, genetic organization and transcriptional analysis of the sequenced tup genes and the downstream region, phylogenetic analysis and tree, overexpression of the substrate-binding protein of the transporter, TupA, in Escherichia coli [Makdessi 2001]
Names used in Peptoclostridium acidaminophilum: the enzyme belongs to a separate phylogenetic group of oxyanion ABC transporters [Makdessi 2001]; tungstate transporter [Makdessi 2001]; TupA [Makdessi 2001]

Protein in Desulfovibrio vulgaris: modB (Q72FN2), modC (Q72FN3), modA (Q72FN6) (modB (Q72FN2): gene modB; harbors genes modABC, no tupBAC genes; modC (Q72FN3): gene modC; harbors genes modABC, no tupBAC genes; modA (Q72FN6): gene modA; harbors genes modABC, no tupBAC genes) [Kazakov 2013]; studied in [Rajeev 2019]
Natural substrates and products in Desulfovibrio vulgaris: ATP + H2O + tungstate-[tungstate-binding protein][side 1] -> ADP + phosphate + tungstate[side 2] + [tungstate-binding protein][side 1] [Rajeev 2019]
Function in Desulfovibrio vulgaris: metabolism (specific high-affinity ATP-binding cassette (ABC) transporting systems uptake molybdenum and tungsten in the form of soluble oxyanions, molybdate and tungstate. Among them are the bacterial TupABC transporting system, which is highly specific for tungstate and does not transport other anions, and the ModABC system, which can transport both molybdate and tungstate, regulation of the ModABC transport system. TunR proteins participate in protection of the cells from the inhibition by these oxyanions) [Kazakov 2013]; physiological function (regulator family, tungstate-responsive regulator (TunR) controls the homeostasis of tungstate and molybdate in sulfate-reducing delta-proteobacteria, activation of modA and modBC genes by TunR in Desulfovibrio vulgaris in vivo by a ModE-like regulatory mechanism) [Kazakov 2013]
Expression in Desulfovibrio vulgaris: up-regulated (activation of modA and modBC genes by TunR in Desulfovibrio vulgaris in vivo) [Kazakov 2013]; down-regulated (tungsten-containing aldehyde oxidoreductase regulator represses tungsten-specific ABC-type transporter tupABC genes under tungsten-replete conditions) [Rajeev 2019]
Names used in Desulfovibrio vulgaris: tungstate-specific transporter [Rajeev 2019]; tungsten-specific ABC-type transporter [Rajeev 2019]; Tup [Rajeev 2019]; TupABC [Rajeev 2019]

Protein in Oleidesulfovibrio alaskensis G20: Dde_0234 (Q316W1) (component TupA; gene Dde_0234 or tupA encoding component TupA, organized in the gene cluster tupABC) [Otrelo-Cardoso 2014]; Dde_0234 (Q316W1) [Otrelo-Cardoso 2017]
Natural substrates and products in Oleidesulfovibrio alaskensis G20: ATP + H2O + tungstate[side 1] -> ADP + phosphate + tungstate[side 2] [Otrelo-Cardoso 2014]; ATP + H2O + molybdate-[molybdate-binding protein][side 1] -> ADP + phosphate + molybdate[side 2] + [molybdate-binding protein][side 1] [Otrelo-Cardoso 2017]; ATP + H2O + tungstate-[tungstate-binding protein][side 1] -> ADP + phosphate + tungstate[side 2] + [tungstate-binding protein][side 1] [Otrelo-Cardoso 2017]
Substrates and products in Oleidesulfovibrio alaskensis G20: component TupA binds both tungstate and molybdate ions and has no significant interaction with sulfate, phosphate or perchlorate, quantitative analysis of metal binding by isothermal titration calorimetry, overview [Otrelo-Cardoso 2014]; no activity with SO42-, PO43- and ClO4- [Otrelo-Cardoso 2017]

Protein in Peptoclostridium acidaminophilum DSM 5388: tupA (Q93KD6) (tupA; genes tupABC coding for an ABC transporter specific for tungstate) [Makdessi 2001]
Natural substrates and products in Peptoclostridium acidaminophilum DSM 5388: ATP + H2O + tungstate/out -> ADP + phosphate + tungstate/in [Makdessi 2001]; tungstate uptake by Eubacterium acidaminophilum is not affected by equimolar amounts of molybdate [Makdessi 2001]
Substrates and products in Peptoclostridium acidaminophilum DSM 5388: ATP + H2O + tungstate/out -> ADP + phosphate + tungstate/in (only tungstate induces a shift of TupA mobility, suggesting that only this anion is specifically bound by TupA. The TupABC transporter is specific for tungstate) [Makdessi 2001]

Protein in Escherichia coli: studied in [Bevers 2011]
Substrates and products in Escherichia coli: ModA is able to bind both tungstate and molybdate with very high affinities but is unable to replace one oxoanion with the other in a displacement titration [Bevers 2011]
Cloning in Escherichia coli: expression in TOP10 cell [Bevers 2011]
Names used in Escherichia coli: ModA [Bevers 2011]

Protein in Desulfovibrio vulgaris Hildenborough: modB (Q72FN2), modC (Q72FN3), modA (Q72FN6) (modB (Q72FN2): gene modB; harbors genes modABC, no tupBAC genes; modC (Q72FN3): gene modC; harbors genes modABC, no tupBAC genes; modA (Q72FN6): gene modA; harbors genes modABC, no tupBAC genes) [Kazakov 2013]

References:
[Bevers 2006] Bevers, L.E.; Hagedoorn, P.; Krijger, G.C.; Hagen, W.R. Tungsten transport protein A (WtpA) in Pyrococcus furiosus: the first member of a new class of tungstate and molybdate transporters (2006), J. Bacteriol., 188, 6498-6505.
[Makdessi 2001] Makdessi, K.; Andreesen, J.R.; Pich, A. Tungstate uptake by a highly specific ABC transporter in Eubacterium acidaminophilum (2001), J. Biol. Chem., 276, 24557-24564.
[Smart 2009] Smart, J.P.; Cliff, M.J.; Kelly, D.J. A role for tungsten in the biology of Campylobacter jejuni: tungstate stimulates formate dehydrogenase activity and is transported via an ultra-high affinity ABC system distinct from the molybdate transporter (2009), Mol. Microbiol., 74, 742-757.
[Taveirne 2009] Taveirne, M.E.; Sikes, M.L.; Olson, J.W. Molybdenum and tungsten in Campylobacter jejuni: their physiological role and identification of separate transporters regulated by a single ModE-like protein (2009), Mol. Microbiol., 74, 758-771.
[Bevers 2011] Bevers, L.E.; Schwarz, G.; Hagen, W.R. A molecular basis for tungstate selectivity in prokaryotic ABC transport systems (2011), J. Bacteriol., 193, 4999-5001.
[Otrelo-Cardoso 2014] Otrelo-Cardoso, A.R.; Nair, R.R.; Correia, M.A.; Rivas, M.G.; Santos-Silva, T. TupA: a tungstate binding protein in the periplasm of Desulfovibrio alaskensis G20 (2014), Int. J. Mol. Sci., 15, 11783-11798.
[Kazakov 2013] Kazakov, A.E.; Rajeev, L.; Luning, E.G.; Zane, G.M.; Siddartha, K.; Rodionov, D.A.; Dubchak, I.; Arkin, A.P.; Wall, J.D.; Mukhopadhyay, A.; Novichkov, P.S. New family of tungstate-responsive transcriptional regulators in sulfate-reducing bacteria (2013), J. Bacteriol., 195, 4466-4475.
[Rajeev 2019] Rajeev, L.; Garber, M.E.; Zane, G.M.; Price, M.N.; Dubchak, I.; Wall, J.D.; Novichkov, P.S.; Mukhopadhyay, A.; Kazakov, A.E. A new family of transcriptional regulators of tungstoenzymes and molybdate/tungstate transport (2019), Environ. Microbiol., 21, 784-799 .
[Otrelo-Cardoso 2017] Otrelo-Cardoso, A.R.; Nair, R.R.; Correia, M.A.S.; Cordeiro, R.S.C.; Panjkovich, A.; Svergun, D.I.; Santos-Silva, T.; Rivas, M.G. Highly selective tungstate transporter protein TupA from Desulfovibrio alaskensis G20 (2017), Sci. Rep., 7, 5798 .